Pathway figure: K63-linked polyubiquitination in the activation of canonical and non-canonical NFKB signaling pathway
Paper: K63-Linked Ubiquitination in Kinase Activation and Cancer. Guocan Wang, et al. Front Oncol. 2012;2:5. PMC3355940, F2
Automatic matches of the figure's words to Homo sapiens gene names (unchecked): TNF, CD40, TRAF2, IRAK1, CYLD
Automatic matches of the figure's words to Mus musculus gene names (unchecked): Tnf, Cd40, Traf2, Irak1, Cyld, Relb

Caption: The role of K63-linked polyubiquitination in the activation of canonical and non-canonical NF-κB signaling pathway. In both canonical and non-canonical NF-κB pathways, ligand binding to receptors results in the recruitment of the TNF receptor-associated factors (TRAFs) to the receptors. In the canonical pathway, the recruitment of E3 ligase TRAF6promotesits auto-polyubiquitinating and other neighboring target proteins via K63-linked polyubiquitin chains. Unanchored free K63-linked polyubiquitin then directly activate TAK1 kinase, which then phosphorylates and activates IKK-β to induce NF- κB activation. In the non-canonical pathway, TRAF3, TRAF2, and cIAP promote rapid proteasomal degradation of NIK by the ubiquitin–proteasome system under un-stimulated condition. Various stimuli release NIK from TRAF3 inhibition by triggering cIAP activation by TRAF2-mediated K63-polyubiquitination and subsequent degradation of TRAF3. NIK-mediated-phosphorylation of p100 and its subsequent processing promotes RelB/p52 nuclear translocation and NF- κB activation.
